# High-throughput cluster 75
Organism: Saccharomyces cerevisiae S288C
Source: YHTP2008, clusters from affinity purification and mass spectrometry

Subunits:
- BEM2
- SAP155
- SAP190
- SIT4
- SSD1